Hook3-Vps41 complex
Homo sapiens, CORUM

FTS and Hook proteins associate with class B and class C components of the HOPS complex.

Functions: endosomal transport
Cell line: human embryonic kidney 293T cells
Purification: anti tag coimmunoprecipitation
Reference: PMID 18799622

Subunits (2):
- HOOK3 (hook microtubule tethering protein 3): Protein Hook homolog 3
- VPS41 (VPS41 subunit of HOPS complex): Vacuolar protein sorting-associated protein 41 homolog
